Nuclear factorK B activation pathways
Non-canonical NF-κB signaling in rheumatoid arthritis: Dr Jekyll and Mr Hyde?. Ae R Noort, et al. Arthritis Res Ther. 2015;17(1):15. PMC4308835, F1

Overview of nuclear factor-κ B activation pathways. Schematic representation of the canonical and non-canonical nuclear factor (NF)-κB pathways. The canonical NF-κB pathway can be activated by a variety of different stimuli, like tumor necrosis factor-α and lipopolysaccharide (LPS). Activation of the canonical pathway via Toll-like receptor or cytokine receptor signaling depends on the inhibitor of κB kinase (IKK) complex, which is composed of the kinases IKKα and IKKβ, and the regulatory subunit IKKγ (NEMO). Activated IKK phosphorylates the inhibitory subunit IκBα to induce its degradation, allowing NF-κB dimers (p50-p65) to translocate to the nucleus and bind to DNA to induce NF-κB target gene transcription. The non-canonical pathway (right) is activated by specific stimuli like B cell activating factor, lymphotoxin β, LIGHT and CD40L. NF-κB inducing kinase (NIK) is stabilized and activates and recruits IKKα into the p100 complex to phosphorylate p100, leading to p100 ubiquitination. Processing of p100 generates the p52/RelB NF-κB complex, which is able to translocate to the nucleus and induce gene expression.

Candidate Homo sapiens genes, from OCR of the figure and alias matching: CD40, TLR4, CD14, RELB
